Organism: Synechococcus sp. (strain CC9902)

Sub-pathway: dimethylallyl diphosphate from (2E)-4-hydroxy-3-methylbutenyl diphosphate
Step 1 of 1: 4-hydroxy-3-methylbut-2-enyl diphosphate reductase, gene ispH (Syncc9902_0275), UniProt Q3B080, EC 1.17.7.4
  isopentenyl diphosphate + 2 oxidized [2Fe-2S]-[ferredoxin] + H2O = (2E)-4-hydroxy-3-methylbut-2-enyl diphosphate + 2 reduced [2Fe-2S]-[ferredoxin] + 2 H(+) [RHEA:24488]
  dimethylallyl diphosphate + 2 oxidized [2Fe-2S]-[ferredoxin] + H2O = (2E)-4-hydroxy-3-methylbut-2-enyl diphosphate + 2 reduced [2Fe-2S]-[ferredoxin] + 2 H(+) [RHEA:24825]
  Cofactors: [4Fe-4S] cluster
  Function: Catalyzes the conversion of 1-hydroxy-2-methyl-2-(E)-butenyl 4-diphosphate (HMBPP) into a mixture of isopentenyl diphosphate (IPP) and dimethylallyl diphosphate (DMAPP). Acts in the terminal step of the DOXP/MEP pathway for isoprenoid precursor biosynthesis.
  Evidence for the pathway: by sequence model

Pathway: dimethylallyl diphosphate biosynthesis (isoprenoid biosynthesis) in Synechococcus sp. (strain CC9902).
